Tuba1a mouse PMID:31386652
GO-CAM causal activity model. Organism: Mus musculus.

Activities:
1. activity of Tuba1a [PMID 31386652]
   part of: cerebral cortex development [PMID 31386652]

2. activity of Tubb2a [PMID 31386652]
   part of: cerebral cortex development [PMID 31386652]

3. activity of Tubb2b [PMID 31386652]
   part of: cerebral cortex development [PMID 31386652]

4. activity of Tuba1a [PMID 31386652]
   part of: forebrain morphogenesis [PMID 31386652]

5. activity of Tuba1a [PMID 31386652]
   part of: neurogenesis [PMID 31386652]

6. activity of Tuba1a [PMID 31386652]
   part of: neuron migration [PMID 31386652]

7. activity of Tuba1a [PMID 31386652]
   part of: gene expression [PMID 31386652]

Gene products: Tuba1a, Tubb2a, Tubb2b